MNXR172152: alcohol dehydrogenase (nicotinoprotein)

Reaction: (2R)-pentan-2-ol + N,N-dimethyl-4-nitrosoaniline = 4-(hydroxylamino)-N,N-dimethylaniline + pentan-2-one
Mass and charge balanced.
Compounds:
- (2R)-pentan-2-ol (MNXM116967; metacycM:CPD-19083), C5H12O, charge 0, SMILES CCC[C@@H](C)O
- N,N-dimethyl-4-nitrosoaniline (MNXM2697; chebi:59990), C8H10N2O, charge 0, SMILES CN(C)C1=CC=C(N=O)C=C1
- 4-(hydroxylamino)-N,N-dimethylaniline (MNXM2616; chebi:59991), C8H12N2O, charge 0, SMILES CN(C)C1=CC=C(NO)C=C1
- pentan-2-one (MNXM4768; chebi:16472), C5H10O, charge 0, SMILES CCCC(C)=O
EC numbers: 1.1.99.36 (alcohol dehydrogenase (nicotinoprotein))

The same reaction in each source database:
- SABIO-RK 14262: 2-Pentanol + N,N-Dimethyl-4-nitrosoaniline = 2-Pentanone + 4-(Hydroxylamino)-N,N-dimethylaniline
